MNXR205336: reaction in the MetaNetX namespace

Reaction: formate (MNXM39) + estrone (MNXM734122) + H2O (WATER) = 19-oxo-androst-4-ene-3,17-dione (MNXM733932) + O2 (MNXM735438)
Not balanced or not checked.
Compounds:
- formate (MNXM39; chebi:15740), CHO2, charge -1, SMILES [H]C(=O)[O-]
- estrone (MNXM734122; chebi:17263), C18H22O2, charge 0, SMILES C[C@]12CC[C@@H]3C4=C(C=C(O)C=C4)CC[C@H]3[C@@H]1CCC2=O
- H2O (WATER; mnx:WATER), H2O, charge 0, SMILES [H]O[H]
- 19-oxo-androst-4-ene-3,17-dione (MNXM733932; chebi:799), C19H24O3, charge 0, SMILES C[C@]12CC[C@H]3[C@@H](CCC4=CC(=O)CC[C@@]43C=O)[C@@H]1CCC2=O
- O2 (MNXM735438; chebi:15379), O2, charge 0, SMILES O=O

The same reaction in each source database:
- VMH HMR_2034: O2 + h + 19-Oxoandrostenedione => Water + Formate + estrone
